Cartilage growth enabled by gon4la Drer
Organism: Danio rerio
Type: Gene Ontology causal activity model
Gene products: gon4la

Activities:
1. activity of gon4la [mutant phenotype: PMID 41935090]
   is causally upstream of or within cartilage morphogenesis [mutant phenotype: PMID 41935090]